EC 1.3.3.6, acyl-CoA oxidase (SABIO-RK enzyme)
Other names: acyl-CoA:oxygen 2-oxidoreductase; fatty acyl-CoA oxidase; acyl coenzyme A oxidase; fatty acyl-coenzyme A oxidase
Class: Oxidoreductases > Acting on the CH-CH group of donors > With oxygen as acceptor

Reactions measured:
- O2 + Acyl-CoA <-> H2O2 + trans-2,3-Didehydroacyl-CoA
- FAD + Butanoyl-CoA <-> Crotonoyl-CoA + FADH2
- FAD + Palmitoyl-CoA <-> FADH2 + trans-Hexadec-2-enoyl-CoA
- FAD + Octanoyl-CoA <-> FADH2 + trans-Oct-2-enoyl-CoA
- FAD + Lauroyl-CoA <-> FADH2 + 2-trans-Dodecenoyl-CoA
- FAD + Myristoyl-CoA <-> FADH2 + trans-Tetradec-2-enoyl-CoA
- FAD + Hexanoyl-CoA <-> FADH2 + trans-Hex-2-enoyl-CoA
- FAD + Decanoyl-CoA <-> FADH2 + trans-Dec-2-enoyl-CoA
- O2 + Decanoyl-CoA <-> H2O2 + trans-Dec-2-enoyl-CoA
- O2 + Lauroyl-CoA <-> H2O2 + 2-trans-Dodecenoyl-CoA
- O2 + Linoleoyl-CoA <-> H2O2 + 2-trans-9-trans-12-trans-Octadecatrienoyl-CoA
- O2 + Myristoyl-CoA <-> H2O2 + trans-Tetradec-2-enoyl-CoA
- O2 + Octanoyl-CoA <-> H2O2 + trans-Oct-2-enoyl-CoA
- O2 + Oleoyl-CoA <-> H2O2 + 2-trans-9-trans-Octadecendienoyl-CoA
- O2 + Palmitoyl-CoA <-> H2O2 + trans-Hexadec-2-enoyl-CoA
- O2 + Stearoyl-CoA <-> H2O2 + trans-2-Octadecenoyl-CoA
- O2 + Hexanoyl-CoA <-> H2O2 + trans-Hex-2-enoyl-CoA
- O2 + Eicosanoyl-CoA <-> H2O2 + trans-Eicos-2-enoyl-CoA
- O2 + Butanoyl-CoA <-> H2O2 + Crotonoyl-CoA